Relations of Homo sapiens MRPL20 in Comparative Toxicogenomics Database, through Pathway Commons
Gene-to-gene relations here were derived automatically, often by joining two papers through a shared chemical. They need not mean that one gene acts on the other.

MRPL20 has its expression controlled by ESR1 [PMID 20884965].
MRPL20 has its state changed by AQP7 [PMID 11972053, 32406909]; AQP9 [PMID 11972053, 19341753, 32406909]; AS3MT [PMID 28537708, 32406909]; CTSL [PMID 23968587, 32406909]; GSTO1 [PMID 16930657, 32406909]; PNP [PMID 12928150, 19248796, 32406909]; SLCO1B1 [PMID 16479312, 32406909].
MRPL20 is affected by (+)-catechin [PMID 24763279]; Resveratrol [PMID 23557933]; alpha phellandrene [PMID 25075043]; arsenite(3-) [PMID 32406909]; atrazine [PMID 22378314]; benzo[a]pyrene [PMID 27901495, 28329817]; bisphenol A [PMID 29275510, 35598803]; cadmium atom [PMID 35301059]; cobalt dichloride [PMID 19376846]; copper(II) sulfate [PMID 19549813]; diazinon [PMID 22964155]; disodium selenite [PMID 18175754]; genistein [PMID 20884965]; hydrogen peroxide [PMID 21179406]; lipopolysaccharide [PMID 31059760]; nickel atom [PMID 25583101]; paracetamol [PMID 31059760, 33387578]; quercetin [PMID 21632981]; ribonucleotide; silicon dioxide [PMID 25351596]; sodium arsenite [PMID 29361514, 34032870]; tunicamycin [PMID 22378314]; urethane [PMID 28818685]; valproic acid [PMID 29154799].
MRPL20 is in a complex with G3BP1.